STAM: pathway-derived functional interactions
Reactome functional interaction network. Organism: Homo sapiens.

- STAM acts on [activation] STAMBPL1.
- STAM acts on [catalysis, same complex, shared input] RPS27A, UBA52, UBB, UBC.
- STAM is acted on by [catalysis] PTPN3.
- STAM is functionally linked, without direction, to [same complex, shared input] AAK1, ACTR2, ACTR3, AMPH, AP2A1, AP2A2, AP2B1, AP2M1, AP2S1, AREG, ARPC1A, ARPC2, ARPC3, ARPC4, ARPC5, BIN1, BTC, CBL, CLTA, CLTB, CLTC, CLTCL1, CTTN, DNAJC6, DNM2, EGF, EGFR, EPGN, EPN1, EPN2, EPS15, EPS15L1, EREG, FCHO1, FCHO2, FNBP1, FNBP1L, GAK, GAPVD1, GRB2, HBEGF, HGF, HIP1, HIP1R, HSPA8, IL2, IL2RA, IL2RB, IL2RG, ITSN1, JAK1, JAK3, LCK, MET, NECAP1, OCRL, PACSIN2, PIK3C2A, RAB5A, REPS1, SGIP1, SH3GL2, SH3KBP1, SNX9, SPRY1, SPRY2, STAMBP, SYNJ1, SYNJ2, TGFA, TRIP10, WASL.
- STAM is functionally linked, without direction, to [same complex] HGS.
- STAM is functionally linked, without direction, to [shared input] MVB12A, MVB12B, TSG101, UBAP1, VPS28, VPS37A, VPS37B, VPS37C, VPS37D.